# PFKFB3
Type: protein
Organism: Homo sapiens
Identifier: Q16875
Protein name: 6-phosphofructo-2-kinase/fructose-2,6-bisphosphatase 3

Curated causal relations that act on it:
- AKT (protein family: AKT1, AKT2, AKT3) up-regulates PFKFB3 by phosphorylation at Ser461 (NPLMRRNsVTPLASP).
  Evidence (PMID 15896703; Homo sapiens): We also found that AMP activated protein kinase and protein kinases A, B, and C catalyzed the phosphorylation of Ser-460 of HBP1, and that in addition both isoforms are phosphorylated at a second, as yet undetermined site by protein kinase C. However, none of the phosphorylations had any effect on the intrinsic kinetic characteristics of either enzymatic activity, and neither did point mutation (mimicking phosphorylation), deletion, and alternative-splice modification of the HBP1 carboxy-terminal region. Instead, these phosphorylations and mutations decreased the sensitivity of the 6PF2K to a potent allosteric inhibitor, phosphoenolpyruvate, which appears to be the major regulatory mechanism.
- AKT1 (RAC-alpha serine/threonine-protein kinase) up-regulates PFKFB3 by phosphorylation at Ser461 (NPLMRRNsVTPLASP).
  Evidence (PMID 15896703; Homo sapiens): We also found that AMP activated protein kinase and protein kinases A, B, and C catalyzed the phosphorylation of Ser-460 of HBP1, and that in addition both isoforms are phosphorylated at a second, as yet undetermined site by protein kinase C. However, none of the phosphorylations had any effect on the intrinsic kinetic characteristics of either enzymatic activity, and neither did point mutation (mimicking phosphorylation), deletion, and alternative-splice modification of the HBP1 carboxy-terminal region. Instead, these phosphorylations and mutations decreased the sensitivity of the 6PF2K to a potent allosteric inhibitor, phosphoenolpyruvate, which appears to be the major regulatory mechanism.
- AMPK (complex: PRKAB2, PRKAG1, PRKAA2, PRKAA1, PRKAG3, PRKAG2, PRKAB1) up-regulates PFKFB3 by phosphorylation at Ser461 (NPLMRRNsVTPLASP).
  Evidence (PMID 12065600; Homo sapiens, monocyte, kidney): Ipfk-2 was phosphorylated on the homologous serine (ser-461) and activated by ampk in vitro.
- MAPK12 (Mitogen-activated protein kinase 12) up-regulates the quantity of PFKFB3 by phosphorylation at Ser467 (NSVTPLAsPEPTKKP).
  Evidence (PMID 32580961; Homo sapiens): KRAS transformation and overexpression of p38gamma increased expression of PFKFB3 and glucose transporter GLUT2
- PIM2 (Serine/threonine-protein kinase pim-2) stabilizes PFKFB3 by phosphorylation at Ser478 (TKKPRINsFEEHVAS).
  Evidence (PMID 33931981; Homo sapiens, HEK-293T cell): We used biochemical methods to determine that PIM2 can directly bind and change the phosphorylation of PFKFB3 at Ser478 to enhance PFKFB3 protein stability through the ubiquitin-proteasome pathway.
- PRKAA1 (5'-AMP-activated protein kinase catalytic subunit alpha-1) up-regulates PFKFB3 by phosphorylation at Ser461 (NPLMRRNsVTPLASP); acting in AMPK.
  Evidence (PMID 12065600; Homo sapiens, monocyte, kidney): Ipfk-2 was phosphorylated on the homologous serine (ser-461) and activated by ampk in vitro.
- HIF-1 complex (complex: ARNT, HIF1A) increases the expression of PFKFB3 by transcriptional regulation.
  Evidence (PMID 11744734; Mus musculus): PFKFB3, is highly induced by hypoxia and the hypoxia mimics cobalt and desferrioxamine. This induction could be replicated by the use of an inhibitor of the prolyl hydroxylase enzymes responsible for the von Hippel Lindau (VHL)-dependent destabilization and tagging of HIF-1α. The absolute dependence of the PFKFB3 gene on HIF-1 was confirmed by its overexpression in VHL-deficient cells and by the lack of hypoxic induction in mouse embryonic fibroblasts conditionally nullizygous for HIF-1α
- FZR1 (Fizzy-related protein homolog) destabilizes PFKFB3 by binding.
  Evidence (PMID 20080744; Homo sapiens, SH-SY5Y cell): We have recently discovered that the glycolysis-promoting enzyme 6-phosphofructo-2-kinase/fructose-2,6-bisphosphatase, isoform 3 (PFKFB3), is degraded by the E3 ubiquitin ligase APC/C-Cdh1, which also degrades cell-cycle proteins. Cdh1 promotes PFKFB3 degradation in the nucleus.
- IKBKB (Inhibitor of nuclear factor kappa-B kinase subunit beta) down-regulates the activity of PFKFB3 by phosphorylation at Ser269 (QGRIGGDsGLSSRGK).
  Evidence (PMID 27585591; in vitro): IKKβ promotes metabolic adaptation to glutamine deprivation via phosphorylation and inhibition of PFKFB3.We demonstrate that IKKβ directly interacts with and phosphorylates 6-phosphofructo-2-kinase/fructose-2,6-biphosphatase isoform 3 (PFKFB3), a major driver of aerobic glycolysis, at Ser269 upon glutamine deprivation to inhibit its activity, thereby down-regulating aerobic glycolysis when glutamine levels are low.
- APC-c (complex: CDC27, CDC16, CDC26, ANAPC13, ANAPC1, ANAPC11, CDC23, ANAPC7, ANAPC5, ANAPC4, ANAPC2, ANAPC10) destabilizes PFKFB3 by ubiquitination.
  Evidence (PMID 20080744; Homo sapiens, SH-SY5Y cell): We have recently discovered that the glycolysis-promoting enzyme 6-phosphofructo-2-kinase/fructose-2,6-bisphosphatase, isoform 3 (PFKFB3), is degraded by the E3 ubiquitin ligase APC/C-Cdh1, which also degrades cell-cycle proteins.